Organism: Zygosaccharomyces rouxii (Yeast) (Saccharomyces rouxii)

Sub-pathway: chorismate from D-erythrose 4-phosphate and phosphoenolpyruvate
Step 2 of 7: Pentafunctional AROM polypeptide, gene ARO1 (ZYRO0D06578g), UniProt C5DVG6, EC 4.2.3.4, 2.5.1.19, 2.7.1.71, 4.2.1.10, 1.1.1.25
  7-phospho-2-dehydro-3-deoxy-D-arabino-heptonate = 3-dehydroquinate + phosphate [RHEA:21968]
  3-dehydroquinate = 3-dehydroshikimate + H2O [RHEA:21096]
  shikimate + NADP(+) = 3-dehydroshikimate + NADPH + H(+) [RHEA:17737]
  shikimate + ATP = 3-phosphoshikimate + ADP + H(+) [RHEA:13121]
  3-phosphoshikimate + phosphoenolpyruvate = 5-O-(1-carboxyvinyl)-3-phosphoshikimate + phosphate [RHEA:21256]
  Cofactors: Zn(2+)
  Location: Cytoplasm
  Function: The AROM polypeptide catalyzes 5 consecutive enzymatic reactions in prechorismate polyaromatic amino acid biosynthesis.
  Evidence for the pathway: by sequence model
Step 3 of 7: Pentafunctional AROM polypeptide, gene ARO1 (ZYRO0D06578g), UniProt C5DVG6, EC 4.2.3.4, 2.5.1.19, 2.7.1.71, 4.2.1.10, 1.1.1.25
  7-phospho-2-dehydro-3-deoxy-D-arabino-heptonate = 3-dehydroquinate + phosphate [RHEA:21968]
  3-dehydroquinate = 3-dehydroshikimate + H2O [RHEA:21096]
  shikimate + NADP(+) = 3-dehydroshikimate + NADPH + H(+) [RHEA:17737]
  shikimate + ATP = 3-phosphoshikimate + ADP + H(+) [RHEA:13121]
  3-phosphoshikimate + phosphoenolpyruvate = 5-O-(1-carboxyvinyl)-3-phosphoshikimate + phosphate [RHEA:21256]
  Cofactors: Zn(2+)
  Location: Cytoplasm
  Evidence for the pathway: by sequence model
Step 4 of 7: Pentafunctional AROM polypeptide, gene ARO1 (ZYRO0D06578g), UniProt C5DVG6, EC 4.2.3.4, 2.5.1.19, 2.7.1.71, 4.2.1.10, 1.1.1.25
  7-phospho-2-dehydro-3-deoxy-D-arabino-heptonate = 3-dehydroquinate + phosphate [RHEA:21968]
  3-dehydroquinate = 3-dehydroshikimate + H2O [RHEA:21096]
  shikimate + NADP(+) = 3-dehydroshikimate + NADPH + H(+) [RHEA:17737]
  shikimate + ATP = 3-phosphoshikimate + ADP + H(+) [RHEA:13121]
  3-phosphoshikimate + phosphoenolpyruvate = 5-O-(1-carboxyvinyl)-3-phosphoshikimate + phosphate [RHEA:21256]
  Cofactors: Zn(2+)
  Location: Cytoplasm
  Evidence for the pathway: by sequence model
Step 5 of 7: Pentafunctional AROM polypeptide, gene ARO1 (ZYRO0D06578g), UniProt C5DVG6, EC 4.2.3.4, 2.5.1.19, 2.7.1.71, 4.2.1.10, 1.1.1.25
  7-phospho-2-dehydro-3-deoxy-D-arabino-heptonate = 3-dehydroquinate + phosphate [RHEA:21968]
  3-dehydroquinate = 3-dehydroshikimate + H2O [RHEA:21096]
  shikimate + NADP(+) = 3-dehydroshikimate + NADPH + H(+) [RHEA:17737]
  shikimate + ATP = 3-phosphoshikimate + ADP + H(+) [RHEA:13121]
  3-phosphoshikimate + phosphoenolpyruvate = 5-O-(1-carboxyvinyl)-3-phosphoshikimate + phosphate [RHEA:21256]
  Cofactors: Zn(2+)
  Location: Cytoplasm
  Evidence for the pathway: by sequence model
Step 6 of 7: Pentafunctional AROM polypeptide, gene ARO1 (ZYRO0D06578g), UniProt C5DVG6, EC 4.2.3.4, 2.5.1.19, 2.7.1.71, 4.2.1.10, 1.1.1.25
  7-phospho-2-dehydro-3-deoxy-D-arabino-heptonate = 3-dehydroquinate + phosphate [RHEA:21968]
  3-dehydroquinate = 3-dehydroshikimate + H2O [RHEA:21096]
  shikimate + NADP(+) = 3-dehydroshikimate + NADPH + H(+) [RHEA:17737]
  shikimate + ATP = 3-phosphoshikimate + ADP + H(+) [RHEA:13121]
  3-phosphoshikimate + phosphoenolpyruvate = 5-O-(1-carboxyvinyl)-3-phosphoshikimate + phosphate [RHEA:21256]
  Cofactors: Zn(2+)
  Location: Cytoplasm
  Function: The AROM polypeptide catalyzes 5 consecutive enzymatic reactions in prechorismate polyaromatic amino acid biosynthesis.
  Evidence for the pathway: by sequence model

Pathway: chorismate biosynthesis (metabolic intermediate biosynthesis) in Zygosaccharomyces rouxii (Yeast) (Saccharomyces rouxii).
